beta-glucan degradation locus of Bacteroides ovatus (PUL0326)
============================================================

Experimentally studied polysaccharide utilization locus (dbCAN-PUL).
Substrate: beta-glucan
Direction: degradation
Organism: Bacteroides ovatus
Genome: DS264584.1, 82516-94883
Loci: BACOVA_RS10410- BACOVA_00946 (BACOVA_00941-BACOVA_00946)
Evidence: gene deletion mutant and growth assay, enzyme activity assay, thin layer chromatography
PMID: 28461332
CAZyme families: GH73
Paper: A Bacteroidetes locus dedicated to fungal 1,6-beta-glucan degradation: Unique substrate conformation drives specificity of the key endo-1,6-beta-glucanase. 28461332, J Biol Chem. 2017 Jun 23;292(25):10639-10650. doi: 10.1074/jbc.M117.787606. Epub 2017 May 1.

Glycans are major nutrients available to the human gut microbiota. The Bacteroides are generalist glycan degraders, and this function is mediated largely by polysaccharide utilization loci (PULs). The genomes of several Bacteroides species contain a PUL, PUL1,6-beta-glucan, that was predicted to target mixed linked plant 1,3;1,4-beta-glucans. To test this hypothesis we characterized the proteins encoded by this locus in Bacteroides thetaiotaomicron, a member of the human gut microbiota. We show here that PUL1,6-beta-glucan does not orchestrate the degradation of a plant polysaccharide but targets a fungal cell wall glycan, 1,6-beta-glucan, which is a growth substrate for the bacterium. The locus is up-regulated by 1,6-beta-glucan and encodes two enzymes, a surface endo-1,6-beta-glucanase, BT3312, and a periplasmic beta-glucosidase that targets primarily 1,6-beta-glucans. The non-catalytic proteins encoded by PUL1,6-beta-glucan target 1,6-beta-glucans and comprise a surface glycan-binding protein and a SusD homologue that delivers glycans to the outer membrane transporter. We identified the central role of the endo-1,6-beta-glucanase in 1,6-beta-glucan depolymerization by deleting bt3312, which prevented the growth of B. thetaiotaomicron on 1,6-beta-glucan. The crystal structure of BT3312 in complex with beta-glucosyl-1,6-deoxynojirimycin revealed a TIM barrel catalytic domain that contains a deep substrate-binding cleft tailored to accommodate the hook-like structure adopted by 1,6-beta-glucan. Specificity is driven by the complementarity of the enzyme active site cleft and the conformation of the substrate. We also noted that PUL1,6-beta-glucan is syntenic to many PULs from other Bacteroidetes, suggesting that utilization of yeast and fungal cell wall 1,6-beta-glucans is a widespread adaptation within the human microbiota.

Genes in order:

BACOVA_04719, 1-747 (-): hypothetical protein
BACOVA_04720, 753-1409 (-): hypothetical protein
BACOVA_04721, 1444-1620 (-): hypothetical protein
BACOVA_04722, 1633-3189 (-): CAZyme, GH73
BACOVA_04723, 3202-5463 (-): MutS domain I protein
BACOVA_04724, 5491-7290 (-): hypothetical protein
BACOVA_04725, 7299-7580 (-): hypothetical protein
BACOVA_04726, 7604-8434 (-): signal transduction protein, Peptidase_M23
BACOVA_04727, 8459-9124 (-): hypothetical protein
BACOVA_04728, 9139-9822 (-): hypothetical protein
BACOVA_04729, 9837-10526 (-): hypothetical protein
BACOVA_04730, 10507-11004 (-): transporter, TC 9.B.154.1.2
BACOVA_04731, 11001-12368 (-): hypothetical protein